Disease: Epidermolysis bullosa, hemidesmosomal
KEGG disease H00585
Category: Congenital malformation

Inherited epidermolysis bullosa is a diverse group of disorders characterized by mechanically fragile skin that readily blister. The conditions in which the blister formation occurs at the level of hemidesmosome are classified as hemidesmosomal variants, that is subtype of epidermolysis bullosa simplex.

[Genes]
  PLEC (plectin)

[Parent group]
  Epidermolysis bullosa simplex
  Epidermolysis bullosa

[Subgroups]
  Epidermolysis bullosa simplex, Ogna type (EBS-Ogna)
  Epidermolysis bullosa simplex with muscular dystrophy (EBS-MD)
  Epidermolysis bullosa simplex with pyloric atresia (EBS-PA)

[Classification]
  Human diseases in ICD-11 classification > 14 Diseases of the skin > Genetic or developmental disorders affecting the skin > Genetically-determined epidermolysis bullosa > EC30  Epidermolysis bullosa simplex

[Cross-references]
  ICD-11: EC30
  MeSH: C535962 C535955 C567408
  OMIM: 131950 226670 612138

[References]
  Uitto J and Richard G. Progress in epidermolysis bullosa: from eponyms to molecular genetic classification. Clin Dermatol 23:33-40 (2005) PMID:15708287 [gene]
  Sawamura D et al. Overview of epidermolysis bullosa. J Dermatol 37:214-9 (2010) PMID:20507384 [gene]
  Koss-Harnes D et al. A site-specific plectin mutation causes dominant epidermolysis bullosa simplex Ogna: two identical de novo mutations. J Invest Dermatol 118:87-93 (2002) PMID:11851880 [EBS-Ogna]
  Bolling MC et al. PLEC1 mutations underlie adult-onset dilated cardiomyopathy in epidermolysis bullosa simplex with muscular dystrophy. J Invest Dermatol 130:1178-81 (2010) PMID:20016501 [EBS-MD]
  Nakamura H et al. Epidermolysis bullosa simplex associated with pyloric atresia is a novel clinical subtype caused by mutations in the plectin gene (PLEC1). J Mol Diagn 7:28-35 (2005) PMID:15681471 [EBS-PA]
